EC 4.1.2.47: (S)-hydroxynitrile lyase (BRENDA) (part 3 of 5)
Reaction: an aliphatic (S)-hydroxynitrile = cyanide + an aliphatic aldehyde or ketone

Ueberbacher, B.J.; Griengl, H.; Weber, H. Chemo-enzymatic synthesis of new ferrocenyl-oxazolidinones and their application as chiral auxiliaries (2008), Tetrahedron Asymmetry, 19, 838-846.
Organisms: Hevea brasiliensis
Protein: HNL (P52704)
Substrates and products: ferrocenyl aldehyde + HCN -> ferrocenyl-cyanohydrin
Names used: (S)-HbHNL; Hydroxynitrile lyase

Wagner, U.G.; Schall, M.; Hasslacher, M.; Hayn, M.; Griengl, H.; Schwab, H.; Kratky, C. Crystallization and preliminary X-ray diffraction studies of a hydroxynitrile lyase from Hevea brasiliensis (1996), Acta Crystallogr. Sect. D, 52, 591-593.
Organisms: Hevea brasiliensis
Protein: HNL (P52704)
Crystal structure: hanging-drop vapor-diffusion method. The crystals belong to the orthorhombic space group C222(1) with cell dimensions of a = 47.6, b = 106.8 and c = 128.2 A. The crystals diffract to about 2.5 A resolution on a rotating-anode X-ray source
Cloning: overexpression in Pichia pastoris

Van Pelt, S.; Van Rantwijk, F.; Sheldon, R. Synthesis of aliphatic (S)-alpha-hydroxycarboxylic amides using a one-pot bienzymatic cascade of immobilised oxynitrilase and nitrile hydratase (2009), Adv. Synth. Catal., 351, 397-404.
Organisms: Manihot esculenta
Substrates and products: cyanide + prop-2-enal -> (2S)-2-hydroxy-3-methylbutanenitrile; cyanide + propanal -> (2S)-2-hydroxybutanenitrile
Names used: (S)-HNL; (S)-selective HNL

Bauer, M.; Griengl, H.; Steiner, W. Kinetic studies on the enzyme (S)-hydroxynitrile lyase from Hevea brasiliensis using initial rate methods and progress curve analysis (1999), Biotechnol. Bioeng., 62, 20-29.
Organisms: Hevea brasiliensis
Protein: HNL (P52704)
Substrates and products: (S)-mandelonitrile <=> cyanide + benzaldehyde (enzyme kinetics in both directions is studied on a model system with mandelonitrile, benzaldehyde, and HCN using two different methods: initial rate measurements and progress curve analysis. Ordered Uni bi mechanism with the formation of a dead-end complex of enzyme, (S)-mandelonitrile and HCN. HCN is the first product released from the enzyme followed by benzaldehyde while in the synthesis reaction, benzaldehyde is the first substrate bond to the enzyme followed by HCN)
Inhibitors (-): benzaldehyde (acts as a linear competitive inhibitor against mandelonitrile); HCN (shows S-linear I-parabolic mixed-type inhibition)
Names used: (S)-Hydroxynitrile lyase

Andexer, J.; Guterl, J.K.; Pohl, M.; Eggert, T. A high-throughput screening assay for hydroxynitrile lyase activity (2006), Chem. Commun. (Camb. ), 28, 4201-4203.
Organisms: Manihot esculenta
Protein: HNL (P52705)
Substrates and products: (S)-mandelonitrile -> cyanide + benzaldehyde (high selectivity towards the (S)-enentiomer); 2-hydroxy-2-methylpropanenitrile -> cyanide + acetone
Specific activity: cyanide-based high-throughput screening assay is developed. The assay is useful to detect activity and enantioselectivity of hydroxynitrile lyases theoretically towards any cyanohydrin substrate
Application: analysis (cyanide-based high-throughput screening assay is developed. The assay is useful to detect activity and enantioselectivity of hydroxynitrile lyases theoretically towards any cyanohydrin substrate); synthesis (the enzyme is a valuable catalysts for the synthesis of cyanohydrins, which are versatile chiral building blocks in the pharmaceutical and agrochemical industries)
Names used: MeHNKL

Fechter, M.H.; Gruber, K.; Avi, M.; Skranc, W.; Schuster, C.; Pöchlauer, P.; Klepp, K.O.; Griengl, H. Stereoselective biocatalytic synthesis of (S)-2-hydroxy-2-methylbutyric acid via substrate engineering by using "thio-disguised" precursors and oxynitrilase catalysis (2007), Chemistry, 13, 3369-3376.
Organisms: Hevea brasiliensis
Protein: HNL (P52704)
Substrates and products: cyanide + 3-tetrahydrothiophenone -> (S)-3-hydroxytetrahydrothiophene-3-carbonitrile
Names used: (S)-selective HNL; HbHNL

Hickel, A.; Graupner, M.; Lehner, D.; Hemnetter, A.; Glatter, O.; Griengl, H. Stability of the hydroxynitrile lyase from Hevea brasiliensis: a fluorescence and dynamic light scattering study (1997), Enzyme Microb. Technol., 21, 361-366.
Organisms: Hevea brasiliensis
Protein: HNL (P52704)
Substrates and products: (S)-mandelonitrile <=> cyanide + benzaldehyde
pH stability: 4 (decativation below pH 4.0, an unfolding of the enzyme followed by aggregation leading to closely packed enzyme particles at low pH values)

Wajant, H.; Pfizenmaier, K. Identification of potential active-site residues in the hydroxynitrile lyase from Manihot esculenta by site-directed mutagenesis (1996), J. Biol. Chem., 271, 25830-25834.
Organisms: Manihot esculenta
Protein: HNL (P52705) (Crantz)
Reaction and mechanism: an aliphatic (S)-hydroxynitrile = cyanide + an aliphatic aldehyde or ketone (proposed reaction mechanism: in free enzyme, the hydroxyl group of Ser80 is hydrogen-bonded to the imidazole nitrogen of His236, which in turn is stabilized by a hydrogen bond with Asp208. If the enzyme encounters a substrate molecule, the proton of Ser80 is rapidly transferred to an imidazole nitrogen of His236. The resulting oxyanion of Ser80 functions as a strong base in a nucleophilic attack of the substrate hydroxyl proton, leading to a negatively charged oxyanion on the substrate. This oxyanion could be stabilized by an oxygen hole formed by amide nitrogen of the backbone of Ser80 and Gly78. Both residues belong to the consensus motif, which is typical for nucleophils located in a catalytic triad. The stabilized oxyanion could further increase the local positive charge on the alpha-C atom of the cyanohydrin, allowing the cyanide group to leave the molecule)
Natural substrates and products: 2-hydroxy-2-methylpropanenitrile -> cyanide + acetone (i.e. acetone cyanohydrin, catalyzes the decomposition of the achiral alpha-hydroxynitrile 2-hydroxy-2-methylpropanenitrile into HCN and acetone during cyanogenesis of damaged plants)
Substrates and products: 2-hydroxy-2-methylpropanenitrile -> cyanide + acetone (i.e. acetone cyanohydrin)
Inhibitors (-): 4-(2-aminoethyl)-benzenesulfonyl fluoride hydrochloride; diisopropyl fluorophosphate (both natural MeHNL as well as recombinant MeHNL are almost completely inhibited by diisopropyl fluorophosphate at 1 mM); leupeptin and pepstatin A do not affect the MeHNL-catalyzed 2-hydroxy-2-methylpropanenitrile cleavage at pH 5.4; phenylmethylsulfonyl fluoride
KM: 95 mM for 2-hydroxy-2-methylpropanenitrile (mutant enzyme H112A); 101 mM for 2-hydroxy-2-methylpropanenitrile (recombinant enzyme); 120 mM for 2-hydroxy-2-methylpropanenitrile (wild-type enzyme); 120 mM for 2-hydroxy-2-methylpropanenitrile (mutant enzyme D130A); 120 mM for 2-hydroxy-2-methylpropanenitrile (mutant enzyme D95A); 125 mM for 2-hydroxy-2-methylpropanenitrile (mutant enzyme H5A); 130 mM for 2-hydroxy-2-methylpropanenitrile (mutant enzyme H10A)
Specific activity: 86 µmol/min/mg (recombinant enzyme); 92 µmol/min/mg (wild-type enzyme from leaves)
Source tissue: leaf
Variants: D208A (Km-value for 2-hydroxy-2-methylpropanenitrile increases from 101 mM for wild-type enzyme to over 200 mM for the mutant enzyme); H10A (limited decrease in activity); H112A (limited decrease in activity); H236A (mutant enzyme is unable to catalyze the decomposition of 2-hydroxy-2-methylpropanenitrile); H5A (limited decrease in activity); S80A (mutant enzyme is completely inactive in the 2-hydroxy-2-methylpropanenitrile cleaving assay. No differences to wild type MeHNL according to oligomeric structure, molecular weight, and behavior in the standard purification procedure)
Cloning: expression in Escherichia coli
Purification: recombinant enzyme
Application: synthesis (synthesis of optically active cyanohydrins that are interesting intermediates for the synthesis of alpha-hydroxy acids, alpha-hydroxy ketones, or beta-ethanolamines, all of which are important building blocks in organic synthesis)
Names used: MeHNL

Hasslacher, M.; Schall, M.; Hayn, M.; Griengl, H.; Kohlwein, S.D.; Schwab, H. Molecular cloning of the full-length cDNA of (S)-hydroxynitrile lyase from Hevea brasiliensis. Functional expression in Escherichia coli and Saccharomyces cerevisiae and identification of an active site residue (1996), J. Biol. Chem., 271, 5884-5891.
Organisms: Hevea brasiliensis
Protein: HNL (P52704)
Source tissue: leaf
Cloning: expression in Escherichia coli
Names used: (S)-Hydroxynitrile lyase

Gartler, G.; Kratky, C.; Gruber, K. Structural determinants of the enantioselectivity of the hydroxynitrile lyase from Hevea brasiliensis (2007), J. Biotechnol., 129, 87-97.
Organisms: Hevea brasiliensis
Protein: HNL (P52704)
Natural substrates and products: 2-hydroxy-2-methylpropanenitrile -> cyanide + acetone
Substrates and products: (2S)-2,3-dimethyl-2-hydroxybutyronitrile -> ? (binding mode of the chiral substrates is identical to that observed for the biological substrate 2-hydroxy-2-methylpropanenitrile (i.e. acetone cyanohydrin). Three-point binding mode of the substrates: hydrophobic pocket, hydrogen bonds between the hydroxyl group and Ser80 and Thr11, electrostatic interaction of the cyano group with Lys236); (S)-mandelonitrile -> cyanide + benzaldehyde (binding mode of the chiral substrate is identical to that observed for the biological substrate acetone cyanohydrin. Three-point binding mode of the substrates: hydrophobic pocket, hydrogen bonds between the hydroxyl group and Ser80 and Thr11, electrostatic interaction of the cyano group with Lys236); 2-hydroxy-2-methylpropanenitrile -> cyanide + acetone (i.e. acetone cyanohydrin, three-point binding mode of the substrates: hydrophobic pocket, hydrogen bonds between the hydroxyl group and Ser80 and Thr11, electrostatic interaction of the cyano group with Lys236)
Crystal structure: vapor diffusion hanging drop method. X-ray crystal structures (at 1.54 and 1.76 A resolution) of HbHNL complexes with two chiral substrates (S)-mandelonitrile and (2S)-2,3-dimethyl-2-hydroxybutyronitrile by soaking and rapid freeze quenching techniques. Only the S-enantiomers of the two substrates are observed in the active site
Names used: HbHNL

Guterl, J.K. Andexer, J.N.; Sehl, T.; von Langermann, J.; Frindi-Wosch, I.; Rosenkranz, T.; Fitter, J.; Gruber, K.; Kragl, U.; Eggert, T.; Pohl, M.: Uneven twins: comparison of two enantiocomplementary hydroxynitrile lyases with alpha/beta-hydrolase fold (2009), J. Biotechnol., 141, 166-173.
Organisms: Hevea brasiliensis, Manihot esculenta
Protein: HNL (P52705) [Manihot esculenta]
Natural substrates and products: Acetone cyanhydrin -> Cyanide + acetone [Manihot esculenta]
Substrates and products: (S)-mandelonitrile <=> cyanide + benzaldehyde [Hevea brasiliensis, Manihot esculenta]; cyanide + benzaldehyde <=> (S)-mandelonitrile [Manihot esculenta]; cyclohexanone cyanohydrin -> ? [Manihot esculenta]; lactonitrile -> ? (poor substrate) [Manihot esculenta]; m-phenoxybenzaldehyde cyanohydrin -> m-phenoxybenzaldehyde + cyanide (2-phenoxybenzaldehyde cyanohydrin is converted with lower activity than (S)-mandelonitrile and cyclohexanone cyanohydrile) [Manihot esculenta]; p-hydroxymandelonitrile -> ? (phydroxymandelonitrile is converted with lower activity than (S)-mandelonitrile and cyclohexanone cyanohydrile) [Manihot esculenta]; propionaldehyde cyanohydrin -> propionaldehyde + cyanide (poor substrate) [Manihot esculenta]
Inhibitors (-): acetate [Hevea brasiliensis, Manihot esculenta]; no inhibition by acetate [Manihot esculenta]
KM: 4.1 mM for (S)-mandelonitrile (pH 7.5) [Manihot esculenta]; 4.1 mM for (S)-mandelonitrile (citrate buffer (50 mM, pH 4.0), at 25°C) [Manihot esculenta]; 5.9 mM for benzaldehyde (pH 7.5) [Manihot esculenta]; 5.9 mM for benzaldehyde (citrate buffer (50 mM, pH 4.0), at 25°C) [Manihot esculenta]; 179 mM for cyanide (pH 7.5) [Manihot esculenta]; 179 mM for cyanide (citrate buffer (50 mM, pH 4.0), at 25°C) [Manihot esculenta]
Variants: C81A (the mutant is also inhibited by acetate) [Manihot esculenta]
Subunits: homotetramer (4 * 29200, in solution, calculated from amino acid sequence) [Hevea brasiliensis, Manihot esculenta]; tetramer (the enzyme forms dimers in solution) [Manihot esculenta]
Molecular weight: 29200 Da (4 * 29200, in solution, calculated from amino acid sequence) [Hevea brasiliensis, Manihot esculenta]; 124000 Da (gel filtration) [Manihot esculenta]
pH optimum: 5.8 [Hevea brasiliensis, Manihot esculenta]
pH range: 4-5.8 (pH 4: about 40% of maximal activity, pH 5.8: optimum) [Manihot esculenta]
Temperature optimum: 60 °C [Manihot esculenta]
pI: 5.3 (isoelectric focusing) [Hevea brasiliensis, Manihot esculenta]
pH stability: 4 (half-life time: 2 h, the deactivation of the enzyme at slightly acidic pH is a result of pronounced structural unfolding) [Manihot esculenta]; 4 (the enzyme shows a half-life time of ca. 4 h at pH 5.0) [Hevea brasiliensis]; 4 (the enzyme shows still 40% of its maximal activity at pH 4.0, while its activity is drastically reduced below pH 4.0) [Manihot esculenta]
Thermal stability: 60 °C (the enzyme is stable and exhibits more than 96 h half-life time between 0 and 20°C, the enzyme shows more than 48 h half-life time at 30°C, 64 h half-life time at 37°C, 2.7 h half-life time at 50°C, and 0.5 h half-life time at 60°C) [Manihot esculenta]; 20 °C (half-life time: more than 96 h) [Manihot esculenta]; 37 °C (half-life time: 64 h) [Manihot esculenta]; 40-50 °C (the enzyme shows a half-life time of 4–11 h at 40°C. At 50°C a rapid inactivation is observed) [Hevea brasiliensis]; 50 °C (half-life time: 2.7 h) [Manihot esculenta]; 60 °C (half-life time: 30 min) [Manihot esculenta]
Stability: HNL is stabilized by entrapment in aggregates of Escherichia coli cell proteins [Manihot esculenta]; the enzyme is stabilized in crude cell extract [Manihot esculenta]
Cloning: expressed in Escherichia coli BL21(DE3) cells [Manihot esculenta]; expression in Escherichia coli [Manihot esculenta]
Purification: Q-Sepharose column chromatography [Manihot esculenta]; recombinant enzyme [Manihot esculenta]
Names used: MeHNL [Manihot esculenta]; S-HnL [Hevea brasiliensis, Manihot esculenta]; S-hydroxynitrile lyase [Manihot esculenta]; S-selective HnL [Hevea brasiliensis, Manihot esculenta]

Bauer, M.; Geyer, R.; Boy, M.; Griegl, G.; Steiner, W. Stability of the enzyme (S)-hydroxynitrile lyase from Hevea brasiliensis (1998), J. Mol. Catal. B, 5, 343-347.
Organisms: Hevea brasiliensis
Protein: HNL (P52704)
Substrates and products: (S)-mandelonitrile -> cyanide + benzaldehyde
pH optimum: 5 (assay at)
Temperature optimum: 25 °C (assay at)
pH stability: 3.5 (enzyme is inactivated very fast. Stability decreases with higher buffer concentrations at pH 3.5 in all three buffer systems (phosphate buffer, glutamate buffer, citrate buffer)); 6.5 (very stable above. At pH 6.5 stability increases with increasing buffer concentration in all three systems (phosphate buffer, glutamate buffer, citrate buffer). The enzyme is most stable in phosphate buffer whereas for glutamate buffer the relative increase of half-life with concentration is more pronounced)
Thermal stability: 30 °C (half-life: 1755 min in phosphate buffer, 1379 min in glutamate buffer, 2315 min in citrate buffer); 40 °C (half-life: 690 min in phosphate buffer, 204 min in glutamate buffer, 322 min in citrate buffer); 50 °C (half-life: 342 min in phosphate buffer, 80 min in glutamate buffer, 115 min in citrate buffer); 60 °C (half-life: 56 min in phosphate buffer, 42 min in glutamate buffer, 29 min in citrate buffer); 70 °C (half-life: 10 min in phosphate buffer, 15 min in glutamate buffer, 7 min in citrate buffer)

Cui, F.C.; Pan, X.L.; Liu, J.Y. Catalytic mechanism of hydroxynitrile lyase from Hevea brasiliensis: a theoretical investigation (2010), J. Phys. Chem. B, 114, 9622-9628.
Organisms: Hevea brasiliensis
Protein: HNL (P52704)
Substrates and products: acetone cyanohydrin -> hydrocyanic acid + acetone; theoretical investigation of the catalytic mechanism
Names used: EC 4.1.2.39 (formerly); HNL; Hydroxynitrile lyase

Hasslacher, M.; Kratky, C.; Griengl, H.; Schwab, H.; Kohlwein, S.D. Hydroxynitrile lyase from Hevea brasiliensis: molecular characterization and mechanism of enzyme catalysis (1997), Proteins, 27, 438-449.
Organisms: Hevea brasiliensis
Protein: HNL (P52704)
Substrates and products: (S)-mandelonitrile the enzyme is a member of the alpha/beta hydrolase fold protein family, containing a catalytic triad with C-C cleaving and ligating activity; products: cyanide + benzaldehyde
Inhibitors (-): HgCl2; PMSF, NEM or 4-amidinophenylmethanesulfonylfluoride do not inhibit enzymatic activity; p-chloromercurybenzoate
Variants: C81S no difference can be observed in the electrophoretic mobilities between the wild-type and mutant protein on native polyacrylamide gels and by isoelectric focusing. Mutation does not change the charge or size of the amino acid side chain, but nevertheless greatly reduces activity; E79A no difference can be observed in the electrophoretic mobilities between the wild-type and mutant protein on native polyacrylamide gels and by isoelectric focusing. Mutation greatly reduces, but does not abolish activity. The negative charge provided by Glu-79 may be required in the active site, but a direct participation of this residue in enzyme catalysis is not suggested; H10A mutation results in a 30000 Da protein with increased electrophoretic mobility on native high percentage (16%) polyacrylamide gels. the mutant enzyme displays almost wild-type specific activity in crude extracts, suggesting that His10 is not crucial for activity. However, activity is almost completely lost during purification, supporting the possibility that the H10A exchange has a destabilizing effect and may prevent formation of an active dimer of the enzyme after purification; H235A inactive mutant enzyme, no difference can be observed in the electrophoretic mobilities between the wild-type and mutant protein on native polyacrylamide gels and by isoelectric focusing; S80A no difference can be observed in the electrophoretic mobilities between the wild-type and mutant protein on native polyacrylamide gels and by isoelectric focusing
Cloning: expression of mutant and wild-type proteins in Saccharomyces cerevisiae
Purification: mutant enzymes Hnl-E79A, Hnl-S80A, Hnl-C81S, and Hnl-H235A and the wild-type protein are purified to homogeneity, and Hnl-H10A is partially purified, by ion exchange chromatography and native polyacrylamide gel electrophoresis
Names used: (S)-Hydroxynitrile lyase

Fröhlich, R.F.G.; Zabelinskaja-Mackova, A.A.; Fechter, M.H.; Griengl, H. Novel access to chiral 1,1'-disubstituted ferrocene derivatives via double stereoselective cyanohydrin synthesis exploiting the hydroxynitrile lyase from Hevea brasiliensis (2003), Tetrahedron Asymmetry, 14, 355-362.
Organisms: Hevea brasiliensis
Protein: HNL (P52704)
Substrates and products: cyanide + 1,1'-diformylferrocene -> (R,R)-1,1'-bis(cyanohydroxymethyl)ferrocene (a bulky organometallic compound, which does not occur in nature. S-hydroxynitrile lyase from Hevea brasieliensis catalyzes the formation of (R,R)-1,1'-bis(cyanohydroxymethyl)ferrocene at high yield and stereochemical purity; product: obtained at high yield and stereochemical purity); cyanide + ferrocenecarboxaldehyde -> (R)-(cyanohydroxymethyl)ferrocene (i.e. bis(cyclopentadienyl)iron, a bulky organometallic compound, which does not occur in nature. S-hydroxynitrile lyase from Hevea brasiliensis catalyzes the formation of (R)-(cyanohydroxymethyl)ferrocene at high yield and stereochemical purity; product: obtained at high yield and stereochemical purity)
Application: synthesis (the cyanohydrin reaction of formylferrocene catalysed by the hydroxynitrile lyase from Hevea brasiliensis provides an access to chiral ferrocene derivatives in high enantiomeric excess. Since cyanohydrins are versatile synthetic intermediates, the possibility for many preparative transformations is opened. This synthetic potential is enlarged even further with the transformation of 1,1'-diformylferrocene leading to biscyanohydrins)
Names used: (S)-HbHNL; Hydroxynitrile lyase

Klempier, N.; Pichler, U.; Griengl, H. Synthesis of alpha,beta-unsaturated (S)-cyanohydrins using the oxynitrilase from Hevea brasiliensis (1995), Tetrahedron Asymmetry, 6, 845-848.
Organisms: Hevea brasiliensis
Protein: HNL (P52704)
Substrates and products: cyanide + (2E)-but-2-enal -> (3E)-2-hydroxypent-3-enenitrile (product: 86% enantiomeric excess with crude enzyme preparation); cyanide + (2E)-hex-2-enal -> (2S,3E)-2-hydroxyhept-3-enenitrile (product: 95% enantiomeric excess with crude enzyme preparation); cyanide + (2Z)-hex-2-enal -> (2S,3Z)-2-hydroxyhept-3-enenitrile (product: 80% enantiomeric excess with crude enzyme preparation); cyanide + prop-2-enal -> (2S)-2-hydroxybut-3-enenitrile (product: 94% enantiomeric excess with crude enzyme preparation); (3E)-2-hydroxy-4-phenylbut-3-enenitrile is not sufficently accepted by the enzyme in crude enzyme preparation
Source tissue: leaf

Schmidt, M.; Herve, S.; KLempier, N.; Griengl, H. Preparation of optically active cyanohydrins using the (S)-hydroxynitrile lyase from Hevea brasiliensis (1996), Tetrahedron, 52, 7833-7840.
Organisms: Hevea brasiliensis
Protein: HNL (P52704) (recombinant)
Substrates and products: cyanide + 2-methoxybenzaldehyde -> (2S)-2-hydroxy-2-(2-methoxyphenyl)acetonitrile (product: 77% enantiomeric excess); cyanide + 3-methoxybenzaldehyde -> (2S)-2-hydroxy-2-(3-methoxyphenyl)acetonitrile (product: 99% enantiomeric excess); cyanide + 3-phenoxybenzaldehyde -> (2S)-2-hydroxy-2-(3-phenoxyphenyl)acetonitrile (product: 99% enantiomeric excess); cyanide + 3-phenylpropanal -> (2S)-2-hydroxy-4-phenylbutanenitrile (product: 93% enantiomeric excess); cyanide + 4-methoxybenzaldehyde -> (2S)-2-hydroxy-2-(4-methoxyphenyl)acetonitrile (product: 95% enantiomeric excess); cyanide + benzaldehyde -> (2S)-2-hydroxy-2-phenylacetonitrile (product: i.e. (S)-mandelonitrile, more than 99% enantiomeric excess); cyanide + cinnamaldehyde -> (2S)-2-hydroxy-4-phenyl-(E)-but-3-enenitrile (product: 95% enantiomeric excess); cyanide + cyclohex-3-ene-1-carbaldehyde -> (2S)-2-(cyclohex-3-enyl)-2-hydroxyacetonitrile (product: 99% enantiomeric excess); cyanide + cyclohexanecarbaldehyde -> (2S)-2-cyclohexyl-2-hydroxyacetonitrile (product: 99% enantiomeric excess); cyanide + phenylacetaldehyde -> (2S)-2-hydroxy-3-phenylpropanenitrile (product: 99% enantiomeric excess)
Names used: (S)-Hydroxynitrile lyase

Yuryev, R.; Purkarthofer, T.; Gruber, M.; Griengl, H.; Liese, A. Kinetic studies of the asymmetric Henry reaction catalyzed by hydroxynitrile lyase from Hevea brasiliensis (2010), Biocatal. Biotransform., 28, 348-356.
Organisms: Hevea brasiliensis
Substrates and products: 2-nitro-1-phenylethanol -> ?; 2-nitro-1-phenylethanol -> ? (very low turnover number); the enzyme has low activity in performing Henry reactions
Names used: Hydroxynitrile lyase

Yuryev, R.; Briechle, S.; Gruber-Khadjawi, M.; Griengl, H.; Liese, A. Asymmetric retro-Henry reaction catalyzed by hydroxynitrile lyase from Hevea brasiliensis (2010), ChemCatChem, 2, 981-986.
Organisms: Hevea brasiliensis
Substrates and products: (S)-2-nitro-1-phenylethanol <=> benzaldehyde + nitromethane; (S)-2-nitro-1-phenylethanol <=> nitromethane + benzaldehyde + (R)-2-nitro-1-phenylethanol (besides the native cyanohydrins reaction, the enzyme also catalyzes the asymmetric reversible Henry reaction yielding (S)-beta-nitroalcohols with high enantiomeric excess. The catalyst productivity achieved during the resolution is 10times higher than that in the HNL-catalyzed synthesis of (S)-2-nitro-1-phenylethanol); (S)-mandelonitrile -> HCN + benzaldehyde; cyanide + benzaldehyde <=> (S)-mandelonitrile; the enzyme catalyzes asymmetric cyanohydrin and Henry reactions. (R)-2-nitro-1-phenylethanol is not a substrate or HNL; nitromethane + benzaldehyde <=> (S)-2-nitro-1-phenylethanol
Inhibitors (-): benzaldehyde (strong competitive inhibitor, the half-life of HNL in 20 mM citrate-phosphate buffer (pH 5.0) in the presence of 10 mM of benzaldehyde is around 50 min compared to 450 min in the absence of benzaldehyde; strong inhibitor); (R)-2-nitro-1-phenylethanol and nitromethane have negligible inhibition effects on HNL activity
Ki: 0.37 mM for benzaldehyde (in 50 mM phosphate buffer pH 6.0, at 25°C); 0.37 mM for benzaldehyde (in 50 mM phosphate buffer pH 6.0, at 22°C)
KM: 2.6 mM for (S)-2-nitro-1-phenylethanol (in 50 mM phosphate buffer pH 6.0, at 25°C); 2.6 mM for (S)-2-nitro-1-phenylethanol (in 50 mM phosphate buffer pH 6.0, at 22°C)
pH optimum: 7.5 (the maximal activity of HNL in (S)-2-nitro-1-phenylethanol cleavage is at/above pH 7.5)
Names used: EC 4.1.2.39 (formerly); HNL; Hydroxynitrile lyase

Semba, H.; Ichige, E.; Imanaka, T.; Atomi, H.; Aoyagi, H. Efficient production of active form recombinant cassava hydroxynitrile lyase using Escherichia coli in low-temperature culture (2010), Methods Mol. Biol., 643, 133-144.
Organisms: Manihot esculenta
Protein: HNL (P52705) (cassava)
Substrates and products: DL-mandelonitrile -> benzaldehyde + HCN
Expression: up-regulated (the enzyme activity and yield at low-temperature cultures (17°C) are 850times higher than those obtained at the optimum growth temperature of 37°C)
Source tissue: leaf
Molecular weight: 30000 Da (recombinant enzyme, SDS-PAGE)
Cloning: expressed in Escherichia coli BL21(DE3) cells
Application: synthesis (hydroxynitrile lyase is a useful enzyme for production of optically active cyanohydrin compounds)
Names used: EC 4.1.2.39 (formerly); HNL; Hydroxynitrile lyase

Dadashipour, M.; Fukuta, Y.; Asano, Y. Comparative expression of wild-type and highly soluble mutant His103Leu of hydroxynitrile lyase from Manihot esculenta in prokaryotic and eukaryotic expression systems (2010), Protein Expr. Purif., 77, 92-97.
Organisms: Manihot esculenta
Substrates and products: (S)-mandelonitrile <=> cyanide + benzaldehyde; (S)-mandelonitrile -> benzaldehyde + HCN; cyanide + benzaldehyde <=> (S)-mandelonitrile
Specific activity: no specific activity is detected with recombinant wild type and mutant enzyme H103L when expressed in an Escherichia coli lysate (WakoPURE system) or as N-terminal His6-tagged enzyme in a RTS 100 wheat germ cell-free translation system; 0.7 µmol/min/mg (recombinant mutant enzyme H103L expressed in an Escherichia coli lysate (WakoPURE system), using benzaldehyde as substrate, pH and temperature not specified in the publication); 1.02 µmol/min/mg (C-terminal His-tagged recombinant mutant enzyme H103L expressed in a RTS 100 wheat germ cell-free translation system, using benzaldehyde as substrate, pH and temperature not specified in the publication); 1.1 µmol/min/mg (recombinant mutant enzyme H103L expressed in Pichia pastoris, using benzaldehyde as substrate, pH and temperature not specified in the publication); 1.55 µmol/min/mg (C-terminal His-tagged recombinant wild type enzyme expressed in a RTS 100 wheat germ cell-free translation system, using benzaldehyde as substrate, pH and temperature not specified in the publication); 1.73 µmol/min/mg (recombinant wild type enzyme expressed in Escherichia coli JM109 cells, using benzaldehyde as substrate, pH and temperature not specified in the publication); 1.97 µmol/min/mg (untagged recombinant wild type enzyme expressed in a RTS 100 wheat germ cell-free translation system, using benzaldehyde as substrate, pH and temperature not specified in the publication); 1.98 µmol/min/mg (untagged recombinant mutant enzyme H103L expressed in a RTS 100 wheat germ cell-free translation system, using benzaldehyde as substrate, pH and temperature not specified in the publication); 2.03 µmol/min/mg (recombinant wild type enzyme expressed in Leishmania tarentolae, using benzaldehyde as substrate, pH and temperature not specified in the publication); 2.1 µmol/min/mg (recombinant wild type enzyme expressed in Pichia pastoris, using benzaldehyde as substrate, pH and temperature not specified in the publication); 2.18 µmol/min/mg (recombinant mutant enzyme H103L expressed in Leishmania tarentolae, using benzaldehyde as substrate, pH and temperature not specified in the publication); 29.2 µmol/min/mg (recombinant mutant enzyme H103L expressed in Escherichia coli JM109 cells, using benzaldehyde as substrate, pH and temperature not specified in the publication)
Variants: H103L (highly active and soluble mutant)
Cloning: expressed in Pichia pastoris, Leishmania tarentolae, Escherichia coli strain JM109 and in two cell-free translations, including an Escherichia coli lysate (WakoPURE system) and wheat germ translation system; wild type and mutant H103L are expressed in Escherichia coli strain JM109, in Pichia pastoris and Leishmania tarentolae, as well as in an Escherichia coli lysate (WakoPURE system) and wheat germ translation system
Names used: HNL; Hydroxynitrile lyase; S-HnL

Padhi, S.K.; Fujii, R.; Legatt, G.A.; Fossum, S.L.; Berchtold, R.; Kazlauskas, R.J. Switching from an esterase to a hydroxynitrile lyase mechanism requires only two amino acid substitutions (2010), Chem. Biol., 17, 863-871.
Organisms: Hevea brasiliensis, Manihot esculenta
Substrates and products: (S)-mandelonitrile -> cyanide + benzaldehyde [Hevea brasiliensis]; (S)-mandelonitrile <=> cyanide + benzaldehyde [Manihot esculenta]; cyanide + benzaldehyde <=> (S)-mandelonitrile (product: low enantioselectivity with 20% ee (S)) [Manihot esculenta]
KM: 1.2 mM for (S)-mandelonitrile (in 50 mM citrate buffer (pH 5.0), temperature not specified in the publication) [Hevea brasiliensis]; 1.4 mM for (S)-mandelonitrile (in 50 mM citrate buffer (pH 5.0), temperature not specified in the publication) [Manihot esculenta]
kcat: 1.83 s-1 for (S)-mandelonitrile (in 50 mM citrate buffer (pH 5.0), temperature not specified in the publication) [Hevea brasiliensis]; 21.67 s-1 for (S)-mandelonitrile (in 50 mM citrate buffer (pH 5.0), temperature not specified in the publication) [Manihot esculenta]
kcat/KM: 1.55 mM-1 s-1 for (S)-mandelonitrile (in 50 mM citrate buffer (pH 5.0), temperature not specified in the publication) [Hevea brasiliensis]; 15.83 mM-1 s-1 for (S)-mandelonitrile (in 50 mM citrate buffer (pH 5.0), temperature not specified in the publication) [Manihot esculenta]
Names used: (S)-selective hydroxynitrile lyase [Manihot esculenta]; HNL [Hevea brasiliensis, Manihot esculenta]

Narayanan, N.N.; Ihemere, U.; Ellery, C.; Sayre, R.T. Overexpression of hydroxynitrile lyase in cassava roots elevates protein and free amino acids while reducing residual cyanogen levels (2011), PLoS ONE, 6, e21996.
Organisms: Manihot esculenta
Substrates and products: (S)-mandelonitrile -> cyanide + benzaldehyde; 2-hydroxy-2-methylpropanenitrile -> cyanide + acetone
Expression: up-regulated (the overexpression of HNL driven by the patatin (root-specific) promoter results in a 2-20fold increase in relative mRNA expression in roots when compared with wild type, and a 5-6fold increase in expression when compared with CaMV 35S HNL transgenic lines)
Localisation: apoplast
Source tissue: leaf; root
Cloning: expressed in roots of Manihot esculenta cultivar TMS-60444
Application: food industry (root-specific expression of cassava HNL not only increases total root protein levels 3fold approaching the target values for a nutritionally balanced meal but accelerates cyanogenesis during food processing resulting in a safer and more nutritious food product)
Names used: HNL; Hydroxynitrile lyase

Asano, Y.; Dadashipour, M.; Yamazaki, M.; Doi, N.; Komeda, H. Functional expression of a plant hydroxynitrile lyase in Escherichia coli by directed evolution: creation and characterization of highly in vivo soluble mutants (2011), Protein Eng. Des. Sel., 24, 607-616.
Organisms: Manihot esculenta
Protein: HNL (P52705)
Substrates and products: (S)-mandelonitrile <=> cyanide + benzaldehyde; cyanide + benzaldehyde <=> (S)-mandelonitrile
Cofactors: FAD
KM: 1.86 mM for (S)-mandelonitrile (mutant enzyme H103M, in 100 mM citrate buffer pH above 6.0, temperature not specified in the publication); 2-3 mM for benzaldehyde (wild type enzyme, in 100 mM citrate buffer pH 5.0, temperature not specified in the publication); 2.5-5 mM for (S)-mandelonitrile (mutant enzyme H103L, in 100 mM citrate buffer pH above 6.0, temperature not specified in the publication); 5.17 mM for (S)-mandelonitrile (wild type enzyme, in 100 mM citrate buffer pH above 6.0, temperature not specified in the publication); 5.54 mM for (S)-mandelonitrile (mutant enzyme K176P/K199P/K224P, in 100 mM citrate buffer pH above 6.0, temperature not specified in the publication); 6.98 mM for (S)-mandelonitrile (mutant enzyme K176P, in 100 mM citrate buffer pH above 6.0, temperature not specified in the publication); 12.3 mM for benzaldehyde (mutant enzyme H103Y, in 100 mM citrate buffer pH 5.0, temperature not specified in the publication); 13.4 mM for benzaldehyde (mutant enzyme H103L, in 100 mM citrate buffer pH 5.0, temperature not specified in the publication); 21.6 mM for benzaldehyde (mutant enzyme K176P, in 100 mM citrate buffer pH 5.0, temperature not specified in the publication); 27 mM for benzaldehyde (mutant enzyme K176P/K199P/K224P, in 100 mM citrate buffer pH 5.0, temperature not specified in the publication); 27.9 mM for benzaldehyde (mutant enzyme H103M, in 100 mM citrate buffer pH 5.0, temperature not specified in the publication)
kcat: 21.5 s-1 for (S)-mandelonitrile (mutant enzyme H103L, in 100 mM citrate buffer pH above 6.0, temperature not specified in the publication); 23.9 s-1 for (S)-mandelonitrile (mutant enzyme H103M, in 100 mM citrate buffer pH above 6.0, temperature not specified in the publication); 34.5 s-1 for (S)-mandelonitrile (wild type enzyme, in 100 mM citrate buffer pH above 6.0, temperature not specified in the publication); 39.7 s-1 for (S)-mandelonitrile (mutant enzyme K176P/K199P/K224P, in 100 mM citrate buffer pH above 6.0, temperature not specified in the publication); 41.8 s-1 for (S)-mandelonitrile (mutant enzyme K176P, in 100 mM citrate buffer pH above 6.0, temperature not specified in the publication); 47.4 s-1 for benzaldehyde (mutant enzyme H103Y, in 100 mM citrate buffer pH 5.0, temperature not specified in the publication); 83.2 s-1 for benzaldehyde (mutant enzyme K176P, in 100 mM citrate buffer pH 5.0, temperature not specified in the publication); 90.4 s-1 for benzaldehyde (mutant enzyme H103L, in 100 mM citrate buffer pH 5.0, temperature not specified in the publication); 93.5 s-1 for benzaldehyde (mutant enzyme K176P/K199P/K224P, in 100 mM citrate buffer pH 5.0, temperature not specified in the publication); 96.1 s-1 for benzaldehyde (mutant enzyme H103M, in 100 mM citrate buffer pH 5.0, temperature not specified in the publication); 96.6 s-1 for benzaldehyde (wild type enzyme, in 100 mM citrate buffer pH 5.0, temperature not specified in the publication)
kcat/KM: 3.44 mM-1 s-1 for benzaldehyde (mutant enzyme H103M, in 100 mM citrate buffer pH 5.0, temperature not specified in the publication); 3.46 mM-1 s-1 for benzaldehyde (mutant enzyme K176P/K199P/K224P, in 100 mM citrate buffer pH 5.0, temperature not specified in the publication); 3.85 mM-1 s-1 for benzaldehyde (mutant enzyme H103Y, in 100 mM citrate buffer pH 5.0, temperature not specified in the publication); 3.85 mM-1 s-1 for benzaldehyde (mutant enzyme K176P, in 100 mM citrate buffer pH 5.0, temperature not specified in the publication); 4.2 mM-1 s-1 for benzaldehyde (wild type enzyme, in 100 mM citrate buffer pH 5.0, temperature not specified in the publication); 6 mM-1 s-1 for (S)-mandelonitrile (mutant enzyme K176P, in 100 mM citrate buffer pH above 6.0, temperature not specified in the publication); 6.67 mM-1 s-1 for (S)-mandelonitrile (wild type enzyme, in 100 mM citrate buffer pH above 6.0, temperature not specified in the publication); 6.75 mM-1 s-1 for benzaldehyde (mutant enzyme H103L, in 100 mM citrate buffer pH 5.0, temperature not specified in the publication); 7.2 mM-1 s-1 for (S)-mandelonitrile (mutant enzyme K176P/K199P/K224P, in 100 mM citrate buffer pH above 6.0, temperature not specified in the publication); 8.43 mM-1 s-1 for (S)-mandelonitrile (mutant enzyme H103L, in 100 mM citrate buffer pH above 6.0, temperature not specified in the publication); 12.8 mM-1 s-1 for (S)-mandelonitrile (mutant enzyme H103M, in 100 mM citrate buffer pH above 6.0, temperature not specified in the publication)